Pathway figure: Metabolic and hormonal regulation of hepatic vagal nerve activity
Paper: Mechanistic insights into the liver–brain axis during chronic liver disease. Matthew Siddle, et al. Nat Rev Gastroenterol Hepatol. 2026 Feb;23(2). PMC13034676, F2
Text mining of the figure suggests these Homo sapiens genes: CCK, CCKAR, GLP1R

Caption: This schematic highlights that there is regulation of fibres that innervate the hepatic portal vasculature and fibres that innervate the liver, and that the activity of these fibres might be differentially regulated. Molecules in yellow are known activators of the hepatic vagal nerve at the location specified, whereas molecules in red are known inhibitors of the hepatic vagal nerve at the location specified. Arrows indicate an increase in the final metabolite, and bars indicate inhibition of that pathway or a decrease in the final metabolite. CCK, cholecystokinin; CCKAR, CCK type A receptor; GABA, γ-aminobutyric acid; GLP1, glucagon-like peptide 1; GLP1R, GLP1 receptor; GPR40, G protein-coupled receptor 40
